Chang2010_Reduced_Kidney_FBA (BioModels MODEL1011080004): Pyruvate Metabolism
Organism: Homo sapiens
16 reactions and 9 genes.

1. methylglyoxalsynthase (MGSA), EC 4.2.3.3
   Dihydroxyacetone phosphate => Methylglyoxal + Phosphate  (cytoplasm)

2. lactoylglutathionelyase (LGTHL), EC 4.4.1.5
   Reduced glutathione + Methylglyoxal => (R)-S-Lactoylglutathione  (cytoplasm)
   Genes: GLO1

3. D-Lactaldehyde:NAD+oxidoreductase(glutathione-formylating) (LALDO)
   Reduced glutathione + D-Lactaldehyde + NAD+ <=> H+ + (R)-S-Lactoylglutathione + NADH  (cytoplasm)
   Genes: ADH5

4. D-lactaldehydedehydrogenase (LALDD)
   D-Lactaldehyde + NADP+ <=> H+ + Methylglyoxal + NADPH  (cytoplasm)
   Genes: GRHPR

5. D-Lactaldehyde:NADP+1-oxidoreductase (LALDO2)
   H+ + Methylglyoxal + NADPH => D-Lactaldehyde + NADP+  (cytoplasm)
   Genes: (AKR1A1) or (AKR7A2) or (AKR1A1) or (AKR1B1)

6. Propane-1,2-diol:NADP+1-oxidoreductase (PPDOy), EC 1.1.1
   H+ + D-Lactaldehyde + NADPH => (R)-Propane-1,2-diol + NADP+  (cytoplasm)
   Genes: (AKR7A2) or (AKR1B1) or (AKR1A1) or (AKR1A1)

7. alcoholdehydrogenase(D-1,2-propanediol) (ALCD21_D), EC 1.1.1.77
   (R)-Propane-1,2-diol + NAD+ => H+ + D-Lactaldehyde + NADH  (cytoplasm)
   Genes: ADH5

8. alcoholdehydrogenase(D-lactaldehyde) (ALCD22_D)
   D-Lactaldehyde + NAD+ => H+ + Methylglyoxal + NADH  (cytoplasm)
   Genes: ADH5

9. aldosereductase(methylglyoxal) (ALR2), EC 1.1.1, 1.1.1.-
   H+ + Methylglyoxal + NADPH => Acetol + NADP+  (cytoplasm)
   Genes: (AKR1A1) or (AKR7A2) or (AKR1A1) or (AKR1B1)

10. aldosereductase(acetol) (ALR3)
   Acetol + H+ + NADPH => (S)-Propane-1,2-diol + NADP+  (cytoplasm)
   Genes: (AKR1A1) or (AKR7A2) or (AKR1A1) or (AKR1B1)

11. alcoholdehydrogenase(L-1,2-propanediol) (ALCD21_L)
   (S)-Propane-1,2-diol + NAD+ => H+ + L-Lactaldehyde + NADH  (cytoplasm)
   Genes: ADH5

12. lactaldehydedehydrogenase (LCADi), EC 1.2.1.22
   H2O + L-Lactaldehyde + NAD+ => 2 H+ + L-Lactate + NADH  (cytoplasm)
   Genes: (ALDH9A1) or (ALDH3A2) or (ALDH1A1)

13. alcoholdehydrogenase(L-lactaldehyde) (ALCD22_L), EC 1.1.1.21, 1.1.1.6, 1.1.1.78
   L-Lactaldehyde + NAD+ => H+ + Methylglyoxal + NADH  (cytoplasm)
   Genes: ADH5

14. D-Lactaldehyde:NAD+1-oxidoreductase (LALDO2x), EC 1.1.1.78, 1.1.1.79
   H+ + Methylglyoxal + NADH => D-Lactaldehyde + NAD+  (cytoplasm)
   Genes: AKR7A2

15. Propane-1,2-diol:NAD+1-oxidoreductase (PPDOx)
   H+ + D-Lactaldehyde + NADH => (R)-Propane-1,2-diol + NAD+  (cytoplasm)
   Genes: AKR7A2

16. methyglyoxylatesynthase2(fromg3p) (MGSA2)
   Glyceraldehyde 3-phosphate => Methylglyoxal + Phosphate  (cytoplasm)

Genes: GLO1, ALDH9A1, ALDH3A2, ALDH1A1, GRHPR, ADH5, AKR1A1, AKR7A2, AKR1B1